probable acyl-CoA thiolase (PA3925)

Organism: Pseudomonas aeruginosa PAO1
Location: Cytoplasmic
General function: metabolic process
Specific function: catalytic activity, transferase activity, transferring acyl groups other than amino-acyl groups

Reactions:
a 2,3,4-saturated fatty acyl CoA + acetyl-CoA <= a 3-oxoacyl-CoA + coenzyme A
octanoyl-CoA + acetyl-CoA <= 3-oxodecanoyl-CoA + coenzyme A

Gene Ontology:
Function: catalytic activity; transferase activity, transferring acyl groups other than amino-acyl groups
Process: metabolic process